# Colistin
KEGG drug group DG00087

Class:
  Antibacterial
  DG01579  Polypeptide antibiotic

Members:
  D07746  Colistin (INN)
  D02049  Colistimethate sodium (USP); Colistin sodium methanesulfonate (JP17)  <JP/US>
  D02138  Colistin sulfate (JP17/USP)

Comment:
  ATC code: A07AA10 J01XB01
